phosphatidylserine biosynthesis II

Source: MetaCyc pathway diagram

Identifier: PWY-7506

Processes:
1. an L-1-phosphatidylethanolamine + ser => a 3-O-sn-phosphatidyl-L-serine + ethanolamine
   catalysed by: phosphatidylserine synthase 2 [membrane]
